# FPR4, peptidylprolyl isomerase FPR4 (Saccharomyces cerevisiae S288c)

Lipid-related gene in the LIPID MAPS Proteome Database (LMP007417). Gene ID 851170. UniProt Q06205.

Synonyms: -
Alternate names: peptidylprolyl isomerase FPR4
EC Number: 5.2.1.8
GO function: FK506 binding (IEA); macrolide binding (IDA); peptidyl-prolyl cis-trans isomerase activity (IDA)
GO process: histone peptidyl-prolyl isomerization (IDA); negative regulation of histone H3-K36 methylation (IMP); nucleosome assembly (IDA); protein folding (IEA); regulation of transcription by chromatin organization (IMP)
GO component: nucleolus (IEA); nucleus (IDA)
Domains: FK506-binding protein; Peptidyl-prolyl cis-trans isomerase, FKBP-type; Peptidyl-prolyl cis-trans isomerase, FKBP-type, domain